Organism: Homo sapiens

Regulation collected from pathway and interaction resources:
NRP1 (Neuropilin-1) inhibits [this gene product] [BioGRID, HINT, HPRD, KEGG, Wang; PMID 36910328, 10520994, 10520995, 25315821]
SEMA3A (Semaphorin-3A) activates [this gene product] [CellTalkDB, EMBRACE, Fantom5, HPMR, Ramilowski2015, SIGNOR, STRING, Wang, connectomeDB2020, iTALK; PMID 10520994, 15121181, 25335892]
SEMA6D (Semaphorin-6D) activates [this gene product] [CellChatDB, CellTalkDB, EMBRACE, Fantom5, HPMR, HPRD, Ramilowski2015, STRING, Wang, connectomeDB2020, iTALK; PMID 1497792114977920, 27533782, 14977921]
L1CAM (Neural cell adhesion molecule L1) activates [this gene product] [HPMR, Wang; PMID 10520994, 15121181]
[this gene product] ([this gene product]) acts on [this gene product] [Fantom5, HINT, HPRD, STRING; PMID 11239433, 25315821]
SEMA5A (Semaphorin-5A) acts on [this gene product] [CellChatDB, Cellinker; PMID 27533782, 26633812]
AKT1 (RAC-alpha serine/threonine-protein kinase) acts on [this gene product] [HPRD, Lit-BM-17, PhosphoPoint; PMID 15187088]
CCN3 (CCN family member 3) acts on [this gene product] [CellTalkDB, EMBRACE, Fantom5, STRING, iTALK; PMID 32196115]
FARP2 (FERM, ARHGEF and pleckstrin domain-containing protein 2) acts on [this gene product] [CellTalkDB, EMBRACE, Fantom5, STRING, iTALK; PMID 32196115]
FES (Tyrosine-protein kinase Fes/Fps) activates [this gene product] [HPRD, KEGG, PhosphoPoint; PMID 12093729]
SEMA3F (Semaphorin-3F) acts on [this gene product] [CellTalkDB, EMBRACE, Fantom5, STRING, iTALK; PMID 26156437]
SEMA5B (Semaphorin-5B) acts on [this gene product] [CellChatDB, Cellinker; PMID 27533782]
SEMA6C (Semaphorin-6C) acts on [this gene product] [Cellinker; PMID 26633812]
SLIT2 (Slit homolog 2 protein) acts on [this gene product] [Cellinker; PMID 29317497]
Signalling regulators without a cited paper, each activates [this gene product]: FDPS, SLK, SYNM [KEGG]; FYN [KEGG, PhosphoSite]
AR (Androgen receptor) regulates transcription of [this gene product] [TRRUST; PMID 23318417]
CIITA (MHC class II transactivator) induces transcription of [this gene product] [TRRUST; PMID 15814328]
NR5A1 (Steroidogenic factor 1) represses transcription of [this gene product] [TRRUST; PMID 17566092]
PAWR (PRKC apoptosis WT1 regulator protein) induces transcription of [this gene product] [TRRUST; PMID 11502835]
TP53 (Cellular tumor antigen p53) regulates transcription of [this gene product] [HTRIdb, PAZAR, ReMap, DoRothEA confidence B; PMID 18418052]
WT1 (Wilms tumor protein) regulates transcription of [this gene product] [TRRUST; PMID 11502835]
Phosphorylation at Tyr1608 by FYN [PhosphoSite]
Phosphorylation at Tyr1679 by FYN [PhosphoSite]
Binding partners, no direction known: FBLN1 [HPRD, SPIKE; PMID 9927660, 16713569]; IGF2 [HPRD, SPIKE; PMID 10084601, 16189514]; INS [HPRD, SPIKE; PMID 10084601, 16189514]; PLXNB1 [HINT, HPRD; PMID 12559962, 25315821]; RHOD [BioGRID, HPRD, KEGG; PMID 11784792]; RND1 [HPRD, KEGG; PMID 11108845]

Intercellular roles and location: adhesion, cell adhesion, cell surface, cell surface ligand, extracellular, intracellular, plasma membrane, plasma membrane transmembrane, receptor, transmembrane, transmembrane predicted
NetPath pathways: Notch

Target: PLXNA1
Identifier: Q9UIW2
Protein name: Plexin-A1